Curated chemical-gene interactions, Comparative Toxicogenomics Database
Organism: Rattus norvegicus

The compound binds to protein:
- Htr1b (PMID 11888550)

Compound: N-(4-methoxy-3-(4-methylpiperazin-1-yl)phenyl)-3-methyl-4-(4-pyridyl)benzamide (MeSH C107225)
